Possible Homo sapiens genes, matched automatically to the figure's text: JAK1, EIF2A, STAT1, STAT2, IRF9

Caption: During viral infection, the host cell detects type I IFNs through the IFN receptor, activating the JAK-STAT pathway and up-regulating several interferon-stimulated genes (ISGs), one of which is the kinase PKR. Once activated by one of its ligands (dsRNA or PACT), a major function of PKR is to phosphorylate the host translation initiation factor eIF2α to cause translational arrest and global inhibition of both viral and host protein synthesis. However, the HSV γ34.5 protein binds the host phosphatase PP1α and retargets it to eIF2α for dephosphorylation and restoration of mRNA translation. Viruses mutant in only the two amino acids required for PP1α-binding are significantly attenuated for disease in models of encephalitis, disseminated disease, and HSV keratitis.
Paper: The Herpes Simplex Virus Neurovirulence Factor γ34.5: Revealing Virus–Host Interactions. Douglas R. Wilcox, et al. PLoS Pathog. 2016 Mar;12(3):e1005449. PMC4786305, F2
Pathway figure: The Herpes Simplex Virus Neurovirulence Factor G34.5: Revealing Virus–Host Interactions
